her15.1 (ZFIN:ZDB-GENE-030707-2)
Organism: Danio rerio
Type: Gene Ontology causal activity model

Annotated activities:
- her15.1 acts causally upstream of or within eye development [PMID 17274976]
- her15.1 acts causally upstream of or within Notch signaling pathway [PMID 17274976]
- her15.1 acts causally upstream of or within somitogenesis [PMID 17274976]
- her15.1 acts causally upstream of or within brain development [PMID 17274976]